Left side:
- 3-hydroxy-4,5-dimethoxyphenethylamine [3-hydroxy-4,5-dimethoxyphenethylaminium]: CHEBI:231769; formula C10H16NO3, charge 1; SMILES COc1cc(CC[NH3+])cc(O)c1OC
- S-adenosyl-L-methionine [S-adenosyl-L-methionine zwitterion]: CHEBI:59789; formula C15H23N6O5S, charge 1; SMILES C[S+](CC[C@H]([NH3+])C(=O)[O-])C[C@H]1O[C@@H](n2cnc3c(N)ncnc32)[C@H](O)[C@@H]1O
Right side:
- N-methyl-3-hydroxy-4,5-dimethoxyphenethylamine [N-methyl-3-hydroxy-4,5-dimethoxyphenethylaminium]: CHEBI:231779; formula C11H18NO3, charge 1; SMILES C[NH2+]CCc1cc(O)c(OC)c(OC)c1
- S-adenosyl-L-homocysteine [S-adenosyl-L-homocysteine zwitterion]: CHEBI:57856; formula C14H20N6O5S, charge 0; SMILES Nc1ncnc2c1ncn2[C@@H]1O[C@H](CSCC[C@H]([NH3+])C(=O)[O-])[C@@H](O)[C@H]1O
- H(+) [hydron]: CHEBI:15378; formula H, charge 1; SMILES [H+]
Reaction SMILES (left to right): COC1=CC(CC[NH3+])=CC(O)=C1OC.C[S+](CC[C@H]([NH3+])C(=O)[O-])C[C@H]1O[C@@H](N2C=NC3=C2N=CN=C3N)[C@H](O)[C@@H]1O>>C[NH2+]CCC1=CC(O)=C(OC)C(OC)=C1.NC1=NC=NC2=C1N=CN2[C@@H]1O[C@H](CSCC[C@H]([NH3+])C(=O)[O-])[C@@H](O)[C@H]1O.[H+]
Status: approved, chemically balanced.

Enzymes curated in Swiss-Prot (2 proteins, 1 organisms):
- Lophophora williamsii (Peyote) (Echinocactus williamsii): NMT, N-methyltransferase (A0AA51VIL5; physiological direction left-to-right; experimental; PMID:37675639); NMT1, Tyramine N-methyltransferase 1 (A0AA51VIL7; physiological direction left-to-right; experimental; PMID:38835170)

Literature: PMID:38835170

These participants make up RHEA:81019: 3-hydroxy-4,5-dimethoxyphenethylamine + S-adenosyl-L-methionine = N-methyl-3-hydroxy-4,5-dimethoxyphenethylamine + S-adenosyl-L-homocysteine + H(+)
